# SLA2 (Src like adaptor 2)

Organism: Homo sapiens
Source: TRRUST v2
Content: regulatory links found by sentence-based text mining and checked by hand

Targets, direction not stated (1):
- CD69 (CD69 molecule): PMID 11696592
